DSP: pathway-derived functional interactions
Reactome functional interaction network. Organism: Homo sapiens.

DSP is acted on by [catalysis] CASP3.
DSP is functionally linked, without direction, to [same complex, shared input] FLG, JUP, PERP.
DSP is functionally linked, without direction, to [same complex] DSC1, DSC2, DSC3, DSG1, DSG2, DSG3, DSG4, PKP1, PKP2, PKP3, PKP4.